MNXR167954: reaction in the MetaNetX namespace

Reaction: 1-acyl-2-hexadecenoyl-sn-glycero-3-phosphate (MNXM1107830) + H2O (WATER) = a fatty acid (MNXM1371144) + a 2-acyl-sn-glycerol 3-phosphate (MNXM729349)
Not balanced or not checked.
Compounds:
- 1-acyl-2-hexadecenoyl-sn-glycero-3-phosphate (MNXM1107830; chebi:77811), C5H5O8P*2, charge -2, SMILES [*]C(=O)OC[C@H](COP(=O)([O-])[O-])OC([*])=O
- H2O (WATER; mnx:WATER), H2O, charge 0, SMILES [H]O[H]
- a fatty acid (MNXM1371144; chebi:28868), CO2*, charge -1, SMILES [*]C(=O)[O-]
- a 2-acyl-sn-glycerol 3-phosphate (MNXM729349; chebi:64982), C4H6O7P*, charge -2, SMILES [*]C(=O)O[C@H](CO)COP(=O)([O-])[O-]

The same reaction in each source database:
- Rhea 41171: 1-acyl-2-hexadecenoyl-sn-glycero-3-phosphate + H2O = 2-hexadecenoyl-sn-glycero-3-phosphate + a fatty acid + H(+)
